Reaction: H+ + NADPH + 2 Ferricytochrome c <-> NADP+ + 2 Ferrocytochrome c (SABIO-RK)

Homo sapiens: [methionine synthase] reductase (EC 1.16.1.8), MTRR (Q9UBK8). Source: Molecular dissection of human methionine synthase reductase: determination of the flavin redox potentials in full-length enzyme and isolated flavin-binding domains (PMID 12667082).
  - Ferricytochrome c + NADPH => NADP+ + Ferrocytochrome c; rate law Michaelis-Menten; recombinant; pH 7, 25 °C; concentration(unknown compound) 0.001 to 0.002 mg/ml, concentration(NADPH) 5e-07 to 0.0001 M, concentration(Ferricytochrome c) 6e-05 M, Km(NADPH) 4e-06 ± 3e-07 M, kcat 0.8 s^-1
Homo sapiens: NADPH---hemoprotein reductase (EC 1.6.2.4), POR (P16435). Source: Characterization of human neutrophil leukotriene B4 omega-hydroxylase as a system involving a unique cytochrome P-450 and NADPH-cytochrome P-450 reductase (PMID 3127205).
  - H+ + Ferricytochrome c + NADPH => Ferrocytochrome c + NADP+; tissue neutrophil; concentration(NADPH) 0 to 0.0001 M, Vmax 2.833e-07 mol s^-1 g^-1, Km(NADPH) 1.1e-06 M, concentration(Ferricytochrome c) 7.5e-05 M
Rattus norvegicus: NADPH---hemoprotein reductase (EC 1.6.2.4), Por (P00388). Source: Structural analysis of the FMN binding domain of NADPH-cytochrome P-450 oxidoreductase by site-directed mutagenesis (PMID 2708380).
  - NADPH + H+ + Ferricytochrome c => Ferrocytochrome c + NADP+; tissue liver; pH 7.7, 28 °C; concentration(NADPH) 0 to 5e-05 M, Km(Ferricytochrome c) 1.78e-05 M, Vmax 0.0008883 ± 4.5e-05 mol s^-1 g^-1, Km(NADPH) 6.6e-06 M, concentration(Ferricytochrome c) 0 to 5e-05 M
  - H+ + NADPH + Ferricytochrome c => NADP+ + Ferrocytochrome c; tissue liver; recombinant; pH 7.7, 28 °C; Km(Ferricytochrome c) 2.11e-05 ± 2.5e-06 M, Km(NADPH) 6.4e-06 ± 1e-06 M, concentration(NADPH) 0 to 5e-05 M, Vmax 0.0008583 ± 0.00015 mol s^-1 g^-1, concentration(Ferricytochrome c) 0 to 5e-05 M
  - NADPH + Ferricytochrome c + H+ => Ferrocytochrome c + NADP+; tissue liver; Km(Ferricytochrome c) 1.4e-05 ± 4.9e-06 M, Vmax 0.00079 ± 0.000175 mol s^-1 g^-1, Km(NADPH) 7.1e-06 ± 3e-07 M, concentration(Ferricytochrome c) 0 to 5e-05 M, concentration(NADPH) 0 to 5e-05 M
  - H+ + NADPH + Ferricytochrome c => Ferrocytochrome c + NADP+; tissue liver; Km(Ferricytochrome c) 1.88e-05 ± 2.7e-06 M, Vmax 0.00092 ± 0.0001533 mol s^-1 g^-1, concentration(Ferricytochrome c) 0 to 5e-05 M, Km(NADPH) 7.8e-06 ± 1.2e-06 M, concentration(NADPH) 0 to 5e-05 M
  - NADPH + Ferricytochrome c + H+ => Ferrocytochrome c + NADP+; tissue liver; activated by Riboflavin-5-phosphate; concentration(Ferricytochrome c) 0 to 5e-05 M, Vmax 7.333e-06 ± 6e-06 mol s^-1 g^-1, concentration(FMN) 1.65e-05 M, concentration(NADPH) 0 to 5e-05 M, Km(NADPH) 9.5e-06 ± 1.5e-06 M, Km(Ferricytochrome c) 1.85e-05 ± 3.8e-06 M
  - H+ + NADPH + Ferricytochrome c => NADP+ + Ferrocytochrome c; tissue liver; Km(NADPH) 6.6e-06 ± 9e-07 M, Km(Ferricytochrome c) 1.91e-05 ± 3.7e-06 M, concentration(Ferricytochrome c) 0 to 5e-05 M, Vmax 0.0001833 ± 5.5e-05 mol s^-1 g^-1, concentration(NADPH) 0 to 5e-05 M
  - Ferricytochrome c + H+ + NADPH => NADP+ + Ferrocytochrome c; tissue liver; Km(Ferricytochrome c) 1.31e-05 ± 4.2e-06 M, concentration(Ferricytochrome c) 0 to 5e-05 M, concentration(NADPH) 0 to 5e-05 M, Km(NADPH) 1.14e-05 ± 1.4e-06 M, Vmax 0.0007667 ± 5.333e-05 mol s^-1 g^-1
  - NADPH + Ferricytochrome c + H+ => Ferrocytochrome c + NADP+; tissue liver; concentration(NADPH) 0 to 5e-05 M, Vmax 4.667e-06 ± 3.667e-06 mol s^-1 g^-1, concentration(Ferricytochrome c) 0 to 5e-05 M
  - NADPH + Ferricytochrome c + H+ => NADP+ + Ferrocytochrome c; tissue liver; activated by Riboflavin-5-phosphate; Vmax 0.0007833 mol s^-1 g^-1, concentration(Ferricytochrome c) 5e-05 M, EC50(FMN) 5e-08 M, concentration(NADPH) 5e-05 M
  - Ferricytochrome c + NADPH + H+ => Ferrocytochrome c + NADP+; tissue liver; activated by Riboflavin-5-phosphate; concentration(NADPH) 5e-05 M, concentration(Ferricytochrome c) 5e-05 M, Kd(FMN) 4e-08 M, EC50(FMN) 1e-08 M, Vmax 0.0006417 mol s^-1 g^-1
  - Ferricytochrome c + H+ + NADPH => NADP+ + Ferrocytochrome c; tissue liver; activated by Riboflavin-5-phosphate; concentration(Ferricytochrome c) 5e-05 M, concentration(NADPH) 5e-05 M, Vmax 0.0001433 mol s^-1 g^-1, concentration(FMN) 0 to 1.65e-05 M, EC50(FMN) 3.4e-06 M
  - Ferricytochrome c + H+ + NADPH => NADP+ + Ferrocytochrome c; tissue liver; activated by Riboflavin-5-phosphate; concentration(NADPH) 5e-05 M, Vmax 0.0001767 mol s^-1 g^-1, EC50(FMN) 7e-08 M, concentration(Ferricytochrome c) 5e-05 M, Kd(FMN) 1.8e-07 M
  - H+ + Ferricytochrome c + NADPH => Ferrocytochrome c + NADP+; tissue liver; activated by Riboflavin-5-phosphate; concentration(NADPH) 5e-05 M, EC50(FMN) 0.000265 M, concentration(Ferricytochrome c) 5e-05 M, Vmax 0.00012 mol s^-1 g^-1